A KEGG ortholog group

Functional classification:
- KEGG Orthology (KO) > Brite Hierarchies > Protein families: genetic information processing > Membrane trafficking
- Membrane trafficking > Protein recycling > Rab GTPases and associated proteins > Other Rab GTPase associated proteins

Name of this ortholog: fer-1-like protein 6
KEGG ortholog K22127
Symbol: FER1L6

Genes in model organisms:
- Homo sapiens (human): FER1L6
- Mus musculus (house mouse): Fer1l6
- Rattus norvegicus (rat): Fer1l6
- Danio rerio (zebrafish): fer1l6

References:
- Bonventre JA et al. Fer1l6 is essential for the development of vertebrate muscle tissue in zebrafish. Mol Biol Cell 30:293-301 (2019) PMID:30516436
